# Selenide, water dikinase (selD, PA1642); also called Selenium donor protein, Selenophosphate synthase

Organism: Pseudomonas aeruginosa PAO1
General function: Involved in catalytic activity
Specific function: Synthesizes selenophosphate from selenide and ATP

## Metabolites
Adenosine monophosphate; Adenosine triphosphate; Hydrogen selenide; Inorganic phosphate; Phosphate; Phosphoroselenoic acid; Selenium; Water

## Gene Ontology
Function: adenyl nucleotide binding; adenyl ribonucleotide binding; ATP binding; binding; catalytic activity; kinase activity; nucleoside binding; purine nucleoside binding; selenide, water dikinase activity; transferase activity; transferase activity, transferring phosphorus-containing groups